RHEA:21204: phosphatidylcholine--sterol O-acyltransferase

Enzyme classification: EC 2.3.1.43, phosphatidylcholine--sterol O-acyltransferase
Equation: a sterol + a 1,2-diacyl-sn-glycero-3-phosphocholine = a sterol ester + a 1-acyl-sn-glycero-3-phosphocholine
Left side:
- a sterol [sterol]: CHEBI:15889; formula C19H31OR, charge 0; SMILES *C1CCC2C3CCC4CC(O)CCC4(C)C3CCC12C
- a 1,2-diacyl-sn-glycero-3-phosphocholine [1,2-diacyl-sn-glycero-3-phosphocholine]: CHEBI:57643; formula C10H18NO8PR2, charge 0; SMILES [1*]C(=O)OC[C@H](COP(=O)([O-])OCC[N+](C)(C)C)OC([2*])=O
Right side:
- a sterol ester [sterol ester]: CHEBI:35915; formula C20H30O2R2, charge 0; SMILES *C(=O)OC1CCC2(C)C(CCC3C4CCC(*)C4(C)CCC32)C1
- a 1-acyl-sn-glycero-3-phosphocholine [1-O-acyl-sn-glycero-3-phosphocholine]: CHEBI:58168; formula C9H19NO7PR, charge 0; SMILES [1*]C(=O)OC[C@@H](O)COP(=O)([O-])OCC[N+](C)(C)C
Reaction SMILES (left to right): *C1CCC2C3CCC4CC(O)CCC4(C)C3CCC12C.[1*]C(=O)OC[C@]([H])(COP(=O)([O-])OCC[N+](C)(C)C)OC([2*])=O>>*C(=O)OC1CCC2(C)C(CCC3C4CCC(*)C4(C)CCC32)C1.[1*]C(=O)OC[C@@H](O)COP(=O)([O-])OCC[N+](C)(C)C
Status: approved, chemically balanced.
Gene Ontology function: GO:0004607 phosphatidylcholine-sterol O-acyltransferase activity
Cross-references: MetaCyc 2.3.1.43-RXN; KEGG R02114
General form of 1 reaction(s):
- cholesterol + a 1,2-diacyl-sn-glycero-3-phosphocholine = a cholesterol ester + a 1-acyl-sn-glycero-3-phosphocholine (RHEA:34087)

Enzymes curated in Swiss-Prot (12 proteins, 12 organisms):
- Gallus gallus (Chicken): LCAT, Phosphatidylcholine-sterol acyltransferase (P53760; experimental; PMID:7592817, PMID:8820107)
- Homo sapiens (Human): LCAT, Phosphatidylcholine-sterol acyltransferase (P04180; experimental; PMID:10222237, PMID:10329423, PMID:14636062, PMID:19065001, PMID:25727495, PMID:26195816, PMID:3458198, PMID:8820107)
- Mus musculus (Mouse): Lcat, Phosphatidylcholine-sterol acyltransferase (P16301; experimental; PMID:15654758, PMID:19065001, PMID:8820107)
- Oryctolagus cuniculus (Rabbit): LCAT, Phosphatidylcholine-sterol acyltransferase (P53761; experimental; PMID:8820107)
- Rattus norvegicus (Rat): Lcat, Phosphatidylcholine-sterol acyltransferase (P18424; experimental; PMID:14636062, PMID:8820107, PMID:9219904)
- Sus scrofa (Pig): LCAT, Phosphatidylcholine-sterol acyltransferase (P30930; experimental; PMID:8820107)
- Aeromonas hydrophila: Phosphatidylcholine-sterol acyltransferase (P10480)
- Eliomys quercinus (Garden dormouse): LCAT, Phosphatidylcholine-sterol acyltransferase (O35573; by similarity)
- Gerbilliscus gambianus (Gambian gerbil) (Gerbilliscus kempi gambiana): LCAT, Phosphatidylcholine-sterol acyltransferase (O35840; by similarity)
- Micromys minutus (European harvest mouse): LCAT, Phosphatidylcholine-sterol acyltransferase (O35724; by similarity)
- Myodes glareolus (Bank vole) (Clethrionomys glareolus): LCAT, Phosphatidylcholine-sterol acyltransferase (O35502; by similarity)
- Papio anubis (Olive baboon): LCAT, Phosphatidylcholine-sterol acyltransferase (Q08758; by similarity)

Literature: PMID:26195816, PMID:3458198, PMID:15654758, PMID:7592817, PMID:8820107, PMID:10222237, PMID:10329423, PMID:14636062, PMID:19065001, PMID:25727495
